Integrated overview of the metabolic changes induced by feeding the OBFR diet
Feeding the Outer Bran Fraction of Rice Alters Hepatic Carbohydrate Metabolism in Rats. Mana Kawaguchi, et al. Nutrients. 2020 Feb;12(2):430. PMC7071268, Figure 3

Integrated overview of the metabolic changes induced by feeding the OBFR diet. Open arrows indicate changes in the metabolites in the liver, and closed arrows indicate changes in gene expression in the liver. The metabolic scheme is based on information gathered from the KEGG PATHWAY Database (http://www.genome.jp/kegg/pathway.html). OBFR, outer bran fraction of rice; GCK, glukokinase; PFK, phosphofructokinase; PC, pyruvate carboxylase; PFH, pyruvate dehydrogenase complex; LDH, lactate dehydrogenase; G6PD, glucose-6-phosphate dehydrogenase; CS, citrate synthase; isocitrate dehydrogenase 3α; OGDH, oxoglutarate dehydrogenase; SCS, succinyl-CoA synthetase; SDH, succinate dehydrogenase B; FH, fumarate hydratase; MDH, Mmlate dehydrogenase; PEPCK, phosphoenolpyruvate carboxykinase; F1,6BP, fructose 1,6-bisphosphatase; G6Pase, glucose-6-phaosphatase; FAS, fatty acid synthase, ACC, acetyl-CoA carboxylase; MCEE, methylmalonyl CoA epimerase; PCC, propionyl-CoA carboxylase; MUT, methylmalonyl CoA mutase; BCAT, branched-chain aminotransferase; BCKDH, branched-chain α-ketoacid dehydrogenase; BCAA, branched-chain amino acid; BCKA, branched-chain α-keto acid, NADPH, nicotinamide adenine dinucleotide phosphate.

Candidate Homo sapiens genes, from OCR of the figure and alias matching: G6PD, GCK, PC, FAS, CS, FH, OGDH, BCAT2
